Reaction: 2-oxoglutarate (MNXM1368744) + L-phenylalanine (MNXM741664) = 3-phenylpyruvate (MNXM730221) + L-glutamate (MNXM741173)
Mass and charge balanced.
Compounds:
- 2-oxoglutarate (MNXM1368744; chebi:16810), C5H4O5, charge -2, SMILES O=C([O-])CCC(=O)C(=O)[O-]
- L-phenylalanine (MNXM741664; chebi:58095), C9H11NO2, charge 0, SMILES [NH3+][C@@H](CC1=CC=CC=C1)C(=O)[O-]
- 3-phenylpyruvate (MNXM730221; chebi:18005), C9H7O3, charge -1, SMILES O=C([O-])C(=O)CC1=CC=CC=C1
- L-glutamate (MNXM741173; chebi:29985), C5H8NO4, charge -1, SMILES [NH3+][C@@H](CCC(=O)[O-])C(=O)[O-]

The same reaction in each source database:
- BiGG: L-Glutamate + Phenylpyruvate = 2-Oxoglutarate + L-Phenylalanine
- BiGG: 2-Oxoglutarate + L-Phenylalanine = L-Glutamate + Phenylpyruvate
- KEGG: L-Phenylalanine + 2-Oxoglutarate <=> Phenylpyruvate + L-Glutamate
- MetaCyc: L-phenylalanine + 2-oxoglutarate <=> 3-phenyl-2-oxopropanoate + L-glutamate
- Rhea: L-phenylalanine + 2-oxoglutarate = 3-phenylpyruvate + L-glutamate
- SABIO-RK: L-Phenylalanine + 2-Oxoglutarate = L-Glutamate + Phenylpyruvate
- ModelSEED: 2-Oxoglutarate + L-Phenylalanine = L-Glutamate + Phenylpyruvate
- ModelSEED: L-Glutamate + Phenylpyruvate = 2-Oxoglutarate + L-Phenylalanine
- VMH: 2-Oxoglutarate + L-phenylalanine => L-glutamate + keto-phenylpyruvate

Names: Phenylalanine transaminase; L-Phenylalanine:2-oxoglutarate aminotransferase, mitochondria; L-Phenylalanine:2-oxoglutarate aminotransferase, chloroplast; L-phenylalanine:2-oxoglutarate aminotransferase; L-Phenylalanine:2-oxoglutarate aminotransferase; L-phenylalanine aminotransferase; R00694; aminotransferase; phenylalanine aminotransferase; phenylalanine transaminase; phenylalaninetransaminase; RXN-10814.m; RXN-10814.d; PHEAMINOTRANS-RXN.e; aspartate transaminase; tryptophan transaminase; branched-chain-amino-acid transaminase; tyrosine transaminase; aromatic-amino-acid transaminase; phenylalanine(histidine) transaminase; histidinol-phosphate transaminase
EC numbers: 2.6.1.1 (aspartate transaminase); 2.6.1.27 (tryptophan transaminase); 2.6.1.42 (branched-chain-amino-acid transaminase); 2.6.1.5 (tyrosine transaminase); 2.6.1.57 (aromatic-amino-acid transaminase); 2.6.1.58 (phenylalanine(histidine) transaminase); 2.6.1.9 (histidinol-phosphate transaminase)
Source identifiers: BiGG PHETA1, BiGG PHETA1m, BiGG POATh, KEGG R00694, MetaCyc RXN-10814, Rhea 25152, SABIO-RK 1074, ModelSEED rxn00493, ModelSEED rxn21134, ModelSEED rxn28060, ModelSEED rxn38254, VMH PHETA1, VMH PHETA1m
MetaNetX MNXR126234
